MNXR131201: reaction in the MetaNetX namespace

Reaction: diphosphate (MNXM11) + L-Glutaminyl-tRNA(Asp) (MNXM168127) + AMP (MNXM728294) = L-glutamine (MNXM37) + ATP (MNXM3) + tRNAasp (MNXM90752)
Not balanced or not checked.
Compounds:
- diphosphate (MNXM11; chebi:33019), HO7P2, charge -3, SMILES [H]OP(=O)([O-])OP(=O)([O-])[O-]
- L-Glutaminyl-tRNA(Asp) (MNXM168127; sabiorkM:27532)
- AMP (MNXM728294; chebi:456215), C10H12N5O7P, charge -2, SMILES NC1=NC=NC2=C1N=CN2[C@@H]1O[C@H](COP(=O)([O-])[O-])[C@@H](O)[C@H]1O
- L-glutamine (MNXM37; chebi:58359), C5H10N2O3, charge 0, SMILES NC(=O)CC[C@H]([NH3+])C(=O)[O-]
- ATP (MNXM3; chebi:30616), C10H12N5O13P3, charge -4, SMILES NC1=NC=NC2=C1N=CN2[C@@H]1O[C@H](COP(=O)([O-])OP(=O)([O-])OP(=O)([O-])[O-])[C@@H](O)[C@H]1O
- tRNAasp (MNXM90752; metacycM:ASP-tRNAs), C28H34N11O21P3*, charge -3, SMILES [*]OP(=O)([O-])OC[C@H]1O[C@@H](N2C=CC(N)=NC2=O)[C@H](O)[C@@H]1OP(=O)([O-])OC[C@H]1O[C@@H](N2C=CC(N)=NC2=O)[C@H](O)[C@@H]1OP(=O)([O-])OC[C@H]1O[C@@H](N2C=NC3=C(N)N=CN=C32)[C@H](O)[C@@H]1O
EC numbers: 6.1.1

The same reaction in each source database:
- SABIO-RK 12293: ATP + L-Glutamine + tRNA(Asp) = Diphosphate + AMP + L-Glutaminyl-tRNA(Asp)
